CEP162 (KIAA1009)
Signalling relations curated in SPIKE. Organism: Homo sapiens.

Interacts with: LXN (IP) [PMID 17353931]